Imam2013 - Metabolic network in Rhodobacter sphaeroides (iRsp1140) (BioModels MODEL1304240000): Carotenoid biosynthesis
Organism: Cereibacter sphaeroides
28 reactions and 8 genes.

- Dimethylallyldiphosphate + Isopentenyldiphosphate -> Diphosphate + Geranyldiphosphate in the cytosol. farnesyl-diphosphate synthase, encoded by RSP_0265 or RSP_1135.
- Geranyldiphosphate + Isopentenyldiphosphate -> Diphosphate + trans,trans-Farnesyldiphosphate in the cytosol. farnesyl-diphosphate synthase, encoded by RSP_0265 or RSP_1135.
- trans,trans-Farnesyldiphosphate + Isopentenyldiphosphate + H -> Diphosphate + Geranylgeranyldiphosphate in the cytosol. farnesyl-diphosphate synthase, encoded by RSP_0265 or RSP_1135.
- 2 Geranylgeranyldiphosphate -> Diphosphate + Prephytoenediphosphate + H in the cytosol. phytoene synthase, encoded by RSP_0270.
- Prephytoenediphosphate -> Phytoene + Diphosphate + H in the cytosol. phytoene synthase, encoded by RSP_0270.
- Phytoene + NAD <-> Phytofluene + NADH + H in the cytosol. phytoene dehydrogenase, encoded by RSP_0271.
- Phytofluene + NAD <-> zeta-Carotene + NADH + H in the cytosol. phytoene dehydrogenase, encoded by RSP_0271.
- zeta-Carotene + NAD <-> Neurosporene + NADH + H in the cytosol. phytoene dehydrogenase, encoded by RSP_0271.
- Neurosporene + H2O <-> Hydroxyneurosporene in the cytosol. hydroxyneurosporene synthase, encoded by RSP_0267.
- Hydroxyneurosporene + FAD <-> FADH2 + Demethylspheroidene in the cytosol. methoxyneurosporene dehydrogenase (hydroxyneurosporene desaturase), encoded by RSP_0266.
- Demethylspheroidene + S-Adenosyl-L-methionine <-> Spheroidene + S-Adenosyl-L-homocysteine in the cytosol. hydroxyneurosporene-O-methyltransferase, encoded by RSP_0264.
- Hydroxyneurosporene + S-Adenosyl-L-methionine <-> 3,4-Dihydrospheroidene + S-Adenosyl-L-homocysteine in the cytosol. hydroxyneurosporene-O-methyltransferase, encoded by RSP_0264.
- 3',4'-Dihydrorhodovibrin + S-Adenosyl-L-methionine <-> 3,4,3',4'-Tetrahydrospirilloxanthin + S-Adenosyl-L-homocysteine in the cytosol. hydroxyneurosporene-O-methyltransferase, encoded by RSP_0264.
- Hydroxyspirilloxanthin + S-Adenosyl-L-methionine <-> Spirilloxanthin + S-Adenosyl-L-homocysteine in the cytosol. hydroxyneurosporene-O-methyltransferase, encoded by RSP_0264.
- 3,4-Dehydrorhodopin + S-Adenosyl-L-methionine <-> Anhydrorhodovibrin + S-Adenosyl-L-homocysteine in the cytosol. hydroxyneurosporene-O-methyltransferase, encoded by RSP_0264.
- Rhodopin + S-Adenosyl-L-methionine <-> 3,4-Dihydroanhydrorhodovibrin + S-Adenosyl-L-homocysteine in the cytosol. hydroxyneurosporene-O-methyltransferase, encoded by RSP_0264.
- 3,4-Dihydroanhydrorhodovibrin + H2O <-> 3',4'-Dihydrorhodovibrin in the cytosol. hydroxyneurosporene synthase, encoded by RSP_0267.
- Anhydrorhodovibrin + H2O <-> Rhodovibrin in the cytosol. hydroxyneurosporene synthase, encoded by RSP_0267.
- Rhodovibrin + FAD <-> Hydroxyspirilloxanthin + FADH2 in the cytosol. methoxyneurosporene dehydrogenase (hydroxyneurosporene desaturase), encoded by RSP_0266.
- Spirilloxanthin + 2 Reducedferredoxin + 2 Oxygen + 4 H <-> 2-Ketospirilloxanthin + 2 Oxidizedferredoxin + 3 H2O in the cytosol. spheroidene monooxygenase, encoded by RSP_0272.
- 2-Ketospirilloxanthin + 2 Reducedferredoxin + 2 Oxygen + 4 H <-> 2,2'-Diketospirilloxanthin + 2 Oxidizedferredoxin + 3 H2O in the cytosol. spheroidene monooxygenase, encoded by RSP_0272.
- Spheroidene + H2O <-> Hydroxyspheroidene in the cytosol. hydroxyneurosporene synthase, encoded by RSP_0267.
- Hydroxyspheroidene + 2 Reducedferredoxin + 2 Oxygen + 4 H -> Hydroxyspheroidenone + 2 Oxidizedferredoxin + 3 H2O in the cytosol. spheroidene monooxygenase, encoded by RSP_0272.
- Spheroidenone + H2O <-> Hydroxyspheroidenone in the cytosol. hydroxyneurosporene synthase, encoded by RSP_0267.
- Spheroidene + 2 Reducedferredoxin + 2 Oxygen + 4 H -> Spheroidenone + 2 Oxidizedferredoxin + 3 H2O in the cytosol. spheroidene monooxygenase, encoded by RSP_0272.
- Neurosporene + NAD <-> Lycopene + NADH + H in the cytosol. phytoene dehydrogenase, encoded by RSP_0271.
- Lycopene + H2O <-> Rhodopin in the cytosol. hydroxyneurosporene synthase, encoded by RSP_0267.
- Rhodopin + FAD <-> 3,4-Dehydrorhodopin + FADH2 in the cytosol. methoxyneurosporene dehydrogenase (hydroxyneurosporene desaturase), encoded by RSP_0266.

Genes: RSP_0265, RSP_1135, RSP_0271, RSP_0266, RSP_0270, RSP_0267, RSP_0264, RSP_0272